Wnt signalling in the adult Drosophila midgut during homeostasis, regeneration, ageing and hyperplasia
Wnt Signalling in Intestinal Stem Cells: Lessons from Mice and Flies. Jessica Perochon, et al. Genes (Basel). 2018 Mar;9(3):138. PMC5867859, Figure 2

Wnt signalling in the adult Drosophila midgut during homeostasis, regeneration, ageing and hyperplasia. (i) Schematic of the cellular composition and architecture of the adult Drosophila midgut epithelium and its microenvironment; (ii) Main sources of the Wnt stem cell niche and pathway activation during intestinal homeostasis. The VM and EBs produce Wg ligand to active signalling within ISC and drive their proliferation. Wg signalling activation in ECs by Tnks and Ebd inhibit ISC proliferation non-autonomously; (iii) Sources of the Wg stem cell niche and pathway activation during intestinal regeneration following damage and upon ageing. Up-regulation of Wg from EBs activates Wg signalling and its downstream target dMyc to drive ISC proliferation. The VM niche expresses Wg but is dispensable for ISC proliferation in this context; (iv) Wnt pathway activation during intestinal hyperplasia and functional pathways downstream of Apc. JNK and Yki activation in Apc−/− cells drive ISC proliferation and cell competition leading to apoptosis of neighbouring wild type cells. ISC: intestinal stem cell; EB: enteroblast; EC: enterocyte; ee: enteroendocrine cell; BM: basement membrane; VM: visceral muscle; esg: escargot; hdc: headase; Wg: Wingless; Tnks: Tankyrase; Ebd: Earthbound; Ewg: Erect wing; Yki: Yorkie; JNK: c-Jun N-terminal kinase; Upds: Unpaired cytokines; EGFR: Epithelial growth factor receptor; JAK: Janus kinase.

Automatic matches of the figure's words to Homo sapiens gene names (unchecked): HDC, TNKS, WG, APC, EGFR
